Organism: Stutzerimonas stutzeri (strain A1501) (Pseudomonas stutzeri)

Member: Cobalamin biosynthesis protein CobD, gene cobD (PST_1295), UniProt A4VJ38
  Location: Cell membrane; Multi-pass membrane protein
  Function: Converts cobyric acid to cobinamide by the addition of aminopropanol on the F carboxylic group.
  Evidence for the pathway: by sequence model
Member: Cobyric acid synthase, gene cobQ (PST_1297), UniProt A4VJ40
  Function: Catalyzes amidations at positions B, D, E, and G on adenosylcobyrinic A,C-diamide. NH(2) groups are provided by glutamine, and one molecule of ATP is hydrogenolyzed for each amidation.
  Evidence for the pathway: by sequence model

Sub-pathway: precorrin-2 from uroporphyrinogen III
Step 1 of 1: Siroheme synthase, gene cysG (PST_2288), UniProt A4VLU6, EC 2.1.1.107, 1.3.1.76, 4.99.1.4
  uroporphyrinogen III + 2 S-adenosyl-L-methionine = precorrin-2 + 2 S-adenosyl-L-homocysteine + H(+) [RHEA:32459]
  precorrin-2 + NAD(+) = sirohydrochlorin + NADH + 2 H(+) [RHEA:15613]
  siroheme + 2 H(+) = sirohydrochlorin + Fe(2+) [RHEA:24360]
  Evidence for the pathway: by sequence model

Sub-pathway: cob(II)yrinate a,c-diamide from precorrin-2 (aerobic route)
Step 9 of 10: Hydrogenobyrinate a,c-diamide synthase, gene cobB (PST_1292), UniProt A4VJ35, EC 6.3.5.9
  hydrogenobyrinate + 2 L-glutamine + 2 ATP + 2 H2O = hydrogenobyrinate a,c-diamide + 2 L-glutamate + 2 ADP + 2 phosphate + 2 H(+) [RHEA:12544]
  Cofactors: Mg(2+)
  Evidence for the pathway: by sequence model

Sub-pathway: adenosylcobalamin from cob(II)yrinate a,c-diamide
Step 7 of 7: Adenosylcobinamide-GDP ribazoletransferase, gene cobS (PST_1301), UniProt A4VJ44, EC 2.7.8.26
  alpha-ribazole + adenosylcob(III)inamide-GDP = adenosylcob(III)alamin + GMP + H(+) [RHEA:16049]
  alpha-ribazole 5'-phosphate + adenosylcob(III)inamide-GDP = adenosylcob(III)alamin 5'-phosphate + GMP + H(+) [RHEA:23560]
  Cofactors: Mg(2+)
  Location: Cell inner membrane; Multi-pass membrane protein
  Function: Joins adenosylcobinamide-GDP and alpha-ribazole to generate adenosylcobalamin (Ado-cobalamin). Also synthesizes adenosylcobalamin 5'-phosphate from adenosylcobinamide-GDP and alpha-ribazole 5'-phosphate.
  Evidence for the pathway: by sequence model

Sub-pathway: sirohydrochlorin from precorrin-2
Step 1 of 1: Siroheme synthase, gene cysG (PST_2288), UniProt A4VLU6, EC 2.1.1.107, 1.3.1.76, 4.99.1.4
  uroporphyrinogen III + 2 S-adenosyl-L-methionine = precorrin-2 + 2 S-adenosyl-L-homocysteine + H(+) [RHEA:32459]
  precorrin-2 + NAD(+) = sirohydrochlorin + NADH + 2 H(+) [RHEA:15613]
  siroheme + 2 H(+) = sirohydrochlorin + Fe(2+) [RHEA:24360]
  Evidence for the pathway: by sequence model

Pathway: adenosylcobalamin biosynthesis (cofactor biosynthesis) in Stutzerimonas stutzeri (strain A1501) (Pseudomonas stutzeri).
